Organism: Marinomonas sp. (strain MWYL1)

Sub-pathway: L-ectoine from L-aspartate 4-semialdehyde
Step 3 of 3: L-ectoine synthase, gene ectC (Mmwyl1_1160), UniProt A6VUG0, EC 4.2.1.108
  (2S)-4-acetamido-2-aminobutanoate = L-ectoine + H2O [RHEA:17281]
  Evidence for the pathway: by sequence model

Pathway: ectoine biosynthesis (amine and polyamine biosynthesis) in Marinomonas sp. (strain MWYL1).
